# GMP reductase
EC 1.7.1.7
Class: Oxidoreductases > Acting on other nitrogenous compounds as donors > With NAD+ or NADP+ as acceptor
Systematic name: inosine-5'-phosphate:NADP+ oxidoreductase (aminating)
Also called: guanosine 5'-monophosphate reductase; NADPH:GMP oxidoreductase (deaminating); guanosine monophosphate reductase; guanylate reductase; NADPH2:guanosine-5'-phosphate oxidoreductase (deaminating); guanosine 5'-phosphate reductase

Reaction:
* IMP + NH3 + NADP+ = GMP + NADPH + H+

Reactions in KEGG:
* IMP + Ammonia + NADP+ <=> GMP + NADPH + H+ (R01134)

Substrates:
* IMP; NH3; NADP+

Products:
* GMP; NADPH; H+

Pathways:
* Purine metabolism (map00230)
* Metabolic pathways (map01100)

Orthologs:
* GMP reductase (guaB1, K26110)
* GMP reductase (guaC, GMPR, K00364): human GMPR, GMPR2; E. coli guaC

History:
* EC 1.7.1.7 created 1965 as EC 1.6.6.8, transferred 2002 to EC 1.7.1.7

References:
* Mackenzie JJ and Sorensen LB. Guanosine 5'-phosphate reductase of human erythrocytes. Biochim Biophys Acta 327:282-94 (1973) PMID:4149840
* MAGER J and MAGASNIK B. Guanosine 5'-phosphate reductase and its role in the interconversion of purine nucleotides. J Biol Chem 235:1474-8 (1960) PMID:14419794
